GLIS3
Type: protein
Organism: Homo sapiens
Identifier: Q8NEA6
Protein name: Zinc finger protein GLIS3

Curated causal relations that act on it:
1. SUFU (Suppressor of fused homolog) down-regulates GLIS3 by binding.
  Evidence (PMID 21543335; Homo sapiens): These data indicate that the inhibition of glis3-mediated transactivation by sufu appears to rely on the interaction with glis3 through the ygh motif and is not related to an effect on the general transcriptional machinery
2. ITCH (E3 ubiquitin-protein ligase Itchy homolog) down-regulates the quantity of GLIS3 by ubiquitination.
  Evidence (PMID 26147758; Homo sapiens): Itch promotes proteolytic degradation of Glis3. Since Itch interacts with and ubiquitinates Glis3, it was of interest to determine which regions were necessary for Itch directed degradation of Glis3.